Aspergillus nuclease S1
EC 3.1.30.1
Class: Hydrolases > Acting on ester bonds > Endoribonucleases that are active with either ribo- or deoxyribonucleic acids and produce 5'-phosphomonoesters
Also called: endonuclease S1 (Aspergillus); single-stranded-nucleate endonuclease; deoxyribonuclease S1; deoxyribonuclease S1; nuclease S1; Neurospora crassa single-strand specific endonuclease; S1 nuclease; single-strand endodeoxyribonuclease; single-stranded DNA specific endonuclease; single-strand-specific endodeoxyribonuclease; single strand-specific DNase; Aspergillus oryzae S1 nuclease

[Reaction]
* Endonucleolytic cleavage to 5'-phosphomononucleotide and 5'-phosphooligonucleotide end-products

[Orthologs]
* nuclease S1 (NUCS, K05986): Arabidopsis BFN1, ENDO2, ENDO4, ENDO3, ENDO5

[History]
* EC 3.1.30.1 created 1972 as EC 3.1.4.21, transferred 1978 to EC 3.1.30.1, modified 1981

[References]
* Ando T. A nuclease specific for heat-denatured DNA in isolated from a product of Aspergillus oryzae. Biochim Biophys Acta 114:158-68 (1966) PMID:4287053
* Sutton WD. A crude nuclease preparation suitable for use in DNA reassociation experiments. Biochim Biophys Acta 240:522-31 (1971) PMID:5123563
* Vogt VM. Purification and further properties of single-strand-specific nuclease from Aspergillus oryzae. Eur J Biochem 33:192-200 (1973) PMID:4691350
